Cmpk2: innate immunity interactions
Curated in InnateDB. Organism: Mus musculus.

Cmpk2 interacts with Foxo3 (physical association; Cmpk2 dna). chromatin immunoprecipitation assay, macrophage, bone marrow, PMID 22982991
Cmpk2 interacts with Nfkb1 (transcriptional regulation; Cmpk2 dna). chromatin immunoprecipitation assay, monocyte, bone marrow, PMID 21343618
Cmpk2 interacts with Stat2 (physical association; Stat2 dna, Cmpk2 dna). chromatin immunoprecipitation assay, monocyte, bone marrow, PMID 21343618
Complex of 45 interactors (physical association; Oasl1 dna, Irf7 dna, Fgl2 dna, Ccl5 dna, Edil3 dna, Hist1h2bb dna, Il10 dna, Rsad2 dna, Ccrn4l dna, Mx1 dna, Cd72 dna, Ifih1 dna, Cmpk2 dna, Zfp583 dna, Cbr2 dna, Oas3 dna, Mx2 dna, Gpr85 dna, Ifi27l2a dna, Bank1 dna, Olfr1230 dna, Oasl2 dna, Il27 dna, Stard6 dna, Ddx60 dna, Ddhd1 dna, Nusap1 dna, Nt5c3 dna, Rtp4 dna, Mrto4 dna, Cenpw dna, Htr2a dna, Siglec1 dna, Fbxo39 dna, Rad51 dna, Usp18 dna, Cdkn2c dna, Rdh14 dna, Plk1 dna, Ddx58 dna, Gm5129 dna, Dhx58 dna). chromatin immunoprecipitation assay, macrophage, bone marrow, PMID 22982991
Tet2 interacts with Cmpk2 (physical association; Cmpk2 dna). chromatin immunoprecipitation assay, dendritic cell, bone marrow, PMID 26287468